Pathway figure: Ingenuity Pathway Analysis (IPA) of differential metabolites of POD7 in GIK and TPN group, respectively
Paper: Plasma metabolomics of early parenteral nutrition followed with enteral nutrition in pancreatic surgery patients. Zhengyu Jiang, et al. Sci Rep. 2019;9:18846. PMC6906312, F5

Caption: Ingenuity Pathway Analysis (IPA) of differential metabolites of POD7 in GIK and TPN group, respectively. (A,B) Analysis based on the comparison in POD 7 compared to POD 1 of TPN (A) and GIK (B) group, respectively. Rectangle represented elevated (red) or decreased (green) metabolites. The peripheral represented metabolic pathways. The central circle represented signaling complex or group. The full and dotted line represented direct (full) and indirect (dotted) correlation to signaling. The full line in purple represented the direct correlation between metabolic pathways and metabolites.
